Amprotropine
KEGG compound C11760

## Properties
* Formula: C18H29NO3
* Exact mass: 307.2147
* Mol weight: 307.43

## Pathways
* Cholinergic and anticholinergic drugs (map07220)

## Cross-references
* CAS: 148-32-3
* PubChem: 13924
* NIKKAJI: J5.845I
